EXCHANGE in Cricetulus griseus (part 1 of 2)
Subsystem of iCHOv1, a genome-scale metabolic model of Cricetulus griseus. It holds 178 reactions and 3 genes.

1. Transport of 2-methylcrotonoyl-CoA into cytosol (2MB2COAc)
   Trans-2-Methylbut-2-enoyl-CoA [mitochondria] <=> Trans-2-Methylbut-2-enoyl-CoA [cytosol]
   MetaNetX MNXR94807

2. Production of tiglylcarnitine (C51CPT1)
   Trans-2-Methylbut-2-enoyl-CoA + L-Carnitine <=> Tiglyl carnitine; (E)-2-methylbut-2-enoyl carnitin + CoA  (cytosol)
   MetaNetX MNXR96422

3. Transport of tiglyl carnitine into the extra cellular fluid (TIGCRNe)
   Tiglyl carnitine; (E)-2-methylbut-2-enoyl carnitin [cytosol] => Tiglyl carnitine; (E)-2-methylbut-2-enoyl carnitin [extracellular space]
   MetaNetX MNXR104864

4. Transport of L-OH-Proline by the apical IMINO amino acid transporters in kidney and intestine (4OHPROIMINOtc)
   Trans 4 Hydroxy L proline [extracellular space] + Chloride [extracellular space] + 2 Sodium [extracellular space] => Trans 4 Hydroxy L proline [cytosol] + Chloride [cytosol] + 2 Sodium [cytosol]
   MetaNetX MNXR95046

5. Transport of (R)-3-hydroxybutanoyl-CoA into cytosol (3HBCOARc)
   (R)-3-Hydroxybutyryl-CoA [mitochondria] <=> (R)-3-Hydroxybutyryl-CoA [cytosol]
   MetaNetX MNXR94892

6. Production of 3-hydroxybytyryl carnitinec (C4OHc)
   (R)-3-Hydroxybutyryl-CoA + L-Carnitine <=> 3-hydroxy butyryl carnitine + CoA  (cytosol)
   MetaNetX MNXR96417

7. Transport of 3-hydroxy butyryl carnitine into extra cellular space (BCRNe)
   3-hydroxy butyryl carnitine [cytosol] => 3-hydroxy butyryl carnitine [extracellular space]
   MetaNetX MNXR96226

8. Production of adipoyl carnitine (ADPCOACROT)
   Adipoyl-CoA; 5-Carboxypentanoyl-CoA + L-Carnitine <=> Adipoyl carnitine; 5-Carboxypentanoyl carnitine + CoA  (peroxisome/glyoxysome)
   MetaNetX MNXR95475

9. Transport of adipoyl carnitine into cytosol (C6DCCACT)
   Adipoyl carnitine; 5-Carboxypentanoyl carnitine [peroxisome/glyoxysome] <=> Adipoyl carnitine; 5-Carboxypentanoyl carnitine [cytosol]
   MetaNetX MNXR96424

10. Production of adipoylcarnitine (C6DCc)
   Adipoyl-CoA; 5-Carboxypentanoyl-CoA + L-Carnitine <=> Adipoyl carnitine; 5-Carboxypentanoyl carnitine + CoA  (cytosol)
   MetaNetX MNXR95475

11. Transport of adipoyl carnitine into the extra cellular fluid (C6DCe)
   Adipoyl carnitine; 5-Carboxypentanoyl carnitine [cytosol] => Adipoyl carnitine; 5-Carboxypentanoyl carnitine [extracellular space]
   MetaNetX MNXR96424

12. Thioesterification of adipoyl coA for release into cytosol (ADPCOAPTE)
   Adipoyl-CoA; 5-Carboxypentanoyl-CoA + H2O => Adipic acid; hexane-1,6-dioic acid + CoA + H+  (peroxisome/glyoxysome)
   MetaNetX MNXR95476

13. Transport into cytosol (diffusion) (ADPACTD)
   Adipic acid; hexane-1,6-dioic acid [peroxisome/glyoxysome] <=> Adipic acid; hexane-1,6-dioic acid [cytosol]
   MetaNetX MNXR95474

14. Activation of adipic acid for formation of adipoyl carnitine (ADPACDAc)
   Adipic acid; hexane-1,6-dioic acid + ATP + CoA => Adipoyl-CoA; 5-Carboxypentanoyl-CoA + AMP + Diphosphate  (cytosol)
   MetaNetX MNXR95473

15. Uptake of arachidate by the enterocytes (ARACHFATPc)
   Arachidic acid [extracellular space] + ATP [cytosol] + CoA [cytosol] => AMP [cytosol] + Arachidyl coenzyme A [cytosol] + Diphosphate [cytosol]
   MetaNetX MNXR95919

16. Transport of L-Asparagine into the intestinal cells by ATB0 transporter (ASNATB0tc)
   L-Asparagine [extracellular space] + Chloride [extracellular space] + 2 Sodium [extracellular space] => L-Asparagine [cytosol] + Chloride [cytosol] + 2 Sodium [cytosol]
   MetaNetX MNXR96053

17. Transport of L-Ascorbate by SVCT1 or SVCT2 transporter (ASCBSVCTtc)
   L-Ascorbate [extracellular space] + ATP [cytosol] + H2O [cytosol] + 2 Sodium [extracellular space] => ADP [cytosol] + L-Ascorbate [cytosol] + H+ [cytosol] + 2 Sodium [cytosol] + Phosphate [cytosol]
   MetaNetX MNXR138068

18. Transport of Alanylalanine by the apical PEPT1 amino acid transporters across the brush border cells of the enterocytes of the intestine and renal cells (ALAALAPEPT1tc)
   D-Alanyl-D-alanine [extracellular space] + H+ [extracellular space] => D-Alanyl-D-alanine [cytosol] + H+ [cytosol]
   MetaNetX MNXR95676

19. Hydrolysis of Alanylalanine (ALAALACNc)
   D-Alanyl-D-alanine + H2O => 2 L-Alanine  (cytosol)
   MetaNetX MNXR95674

20. Transport of L-Cystine into the cell in exchange for L-Alanine by b0,+AT transporter at the apical surfaces of the membranes of small intestine and renal cells. (CYSTALArBATtc)
   L-Alanine [cytosol] + L Cystine [extracellular space] => L-Alanine [extracellular space] + L Cystine [cytosol]
   MetaNetX MNXR97011

21. Transport of Alanine by y+LAT1 or y+LAT2 with co-transporter of h in small intestine and kidney (ALAyLATthc)
   L-Alanine [extracellular space] + L-Arginine [cytosol] + H+ [extracellular space] => L-Alanine [cytosol] + L-Arginine [extracellular space] + H+ [cytosol]
   MetaNetX MNXR95707

22. Transport of L-Ornithine into the cell in exchange for L-Alanine by b0,+AT transporter at the apical surfaces of the membranes of small intestine and renal cells. (ORNALArBATtc)
   L-Alanine [cytosol] + Ornithine [extracellular space] => L-Alanine [extracellular space] + Ornithine [cytosol]
   MetaNetX MNXR102217

23. Transport of L-Alanine into the intestinal cells by ATB0 transporter (ALAATB0tc)
   L-Alanine [extracellular space] + Chloride [extracellular space] + 2 Sodium [extracellular space] => L-Alanine [cytosol] + Chloride [cytosol] + 2 Sodium [cytosol]
   MetaNetX MNXR95681

24. Transport of L-Arginine into the intestinal cells by ATB0 transporter (ARGATB0tc)
   L-Arginine [extracellular space] + Chloride [extracellular space] + 2 Sodium [extracellular space] => L-Arginine [cytosol] + Chloride [cytosol] + 2 Sodium [cytosol]
   MetaNetX MNXR95939

25. Transport of Glutamine by y+LAT1 or y+LAT2 with co-transporter of h in small intestine and kidney (GLNyLATthc)
   L-Arginine [cytosol] + L-Glutamine [extracellular space] + H+ [extracellular space] => L-Arginine [extracellular space] + L-Glutamine [cytosol] + H+ [cytosol]
   MetaNetX MNXR100264

26. Transport of L-Histidine by y+LAT1 or y+LAT2 transporters in small intestine and kidney (HISyLATtc)
   L-Arginine [cytosol] + L-Histidine [extracellular space] + Sodium [extracellular space] => L-Arginine [extracellular space] + L-Histidine [cytosol] + Sodium [cytosol]
   MetaNetX MNXR100650

27. Transport of Histidine by y+LAT1 or y+LAT2 with co-transporter of h in small intestine and kidney (HISyLATthc)
   L-Arginine [cytosol] + H+ [extracellular space] + L-Histidine [extracellular space] => L-Arginine [extracellular space] + H+ [cytosol] + L-Histidine [cytosol]
   MetaNetX MNXR100651

28. Transport of Leucine by y+LAT1 or y+LAT2 with co-transporter of h in small intestine and kidney (LEUyLAThtc)
   L-Arginine [cytosol] + H+ [extracellular space] + L-Leucine [extracellular space] => L-Arginine [extracellular space] + H+ [cytosol] + L-Leucine [cytosol]
   MetaNetX MNXR101059

29. Transport of 3,4-Dihydroxy-L-phenylalanine by LAT1 in association with 4F2hc, across the apical surface of the memebranes. (34DHPHELAT1tc)
   3,4-Dihydroxy-L-phenylalanine [extracellular space] + L-Leucine [cytosol] => 3,4-Dihydroxy-L-phenylalanine [cytosol] + L-Leucine [extracellular space]
   MetaNetX MNXR94837

30. Transport of L-Leucine into the intestinal cells by ATB0 transporter (LEUATB0tc)
   Chloride [extracellular space] + L-Leucine [extracellular space] + 2 Sodium [extracellular space] => Chloride [cytosol] + L-Leucine [cytosol] + 2 Sodium [cytosol]
   MetaNetX MNXR101041

31. Transport of L-Cystine into the cell in exchange for L-Leucine by b0,+AT transporter at the apical surfaces of the membranes of small intestine and renal cells. (CYSTLEUrBATtc)
   L Cystine [extracellular space] + L-Leucine [cytosol] => L Cystine [cytosol] + L-Leucine [extracellular space]
   MetaNetX MNXR97016

32. Hydrolysis of Leucylleucine in the small intestine for cellular uptake (LEULEULAPc), EC 3.4.13
   H2O + Leucylleucine <=> 2 L-Leucine  (cytosol)
   MetaNetX MNXR101050

33. Transport of L-Ornithine into the cell in exchange for L-Leucine by b0,+AT transporter at the apical surfaces of the membranes of small intestine and renal cells. (ORNLEUrBATtc)
   L-Leucine [cytosol] + Ornithine [extracellular space] => L-Leucine [extracellular space] + Ornithine [cytosol]
   MetaNetX MNXR102219

34. Transport of Methionine by y+LAT1 or y+LAT2 with co-transporter of h in small intestine and kidney (METyLATthc)
   L-Arginine [cytosol] + H+ [extracellular space] + L-Methionine [extracellular space] => L-Arginine [extracellular space] + H+ [cytosol] + L-Methionine [cytosol]
   MetaNetX MNXR101494

35. Transport of Phenylalanine by y+LAT1 or y+LAT2 with co-transporter of h in small intestine and kidney (PHEyLATthc)
   L-Arginine [cytosol] + H+ [extracellular space] + L-Phenylalanine [extracellular space] => L-Arginine [extracellular space] + H+ [cytosol] + L-Phenylalanine [cytosol]
   MetaNetX MNXR102638

36. Acetylcarnitine transport out of peroxisome (ACRNtp)
   O Acetylcarnitine [peroxisome/glyoxysome] <=> O Acetylcarnitine [cytosol]
   MetaNetX MNXR95412

37. Production of propionylcarnitine (C30CPT1)
   L-Carnitine + Propanoyl-CoA <=> CoA + Propionyl-carnitine  (cytosol)
   MetaNetX MNXR96409

38. Production of butyrylcarnitine (C40CPT1)
   Butanoyl-CoA + L-Carnitine <=> Butyryl carnitine + CoA  (cytosol)
   Rhea 44982, 44980; MetaNetX MNXR96414

39. Transport of butyryl carnitine into the extra cellular space (C4CRNe)
   Butyryl carnitine [cytosol] => Butyryl carnitine [extracellular space]
   MetaNetX MNXR96415

40. Transport of bytyrylcarnitine into mitochondrial matrix (C4tmc)
   Butyryl carnitine [cytosol] => Butyryl carnitine [mitochondria]
   MetaNetX MNXR96415

41. Transport of butyryl carnitine in the mitochondrial matrix for final hydrolysis (C4CRNCPT2)
   Butyryl carnitine + CoA => Butanoyl-CoA + L-Carnitine  (mitochondria)
   Genes: Cpt2
   Rhea 44982, 44980; MetaNetX MNXR96414

42. Production of octanoylcarnitine (C80CPT1)
   L-Carnitine + Octanoyl-CoA (n-C8:0CoA) <=> Octanoyl carnitine + CoA  (cytosol)
   MetaNetX MNXR96425

43. Transport of octanoyl carnitine into the extra cellular space (C8CRNe)
   Octanoyl carnitine [cytosol] => Octanoyl carnitine [extracellular space]
   MetaNetX MNXR96429

44. Transport of dimethylnonanoylcarnitine from peroxisomes to cytosol (C9BRxtc)
   4,8 dimethylnonanoyl carnitine [peroxisome/glyoxysome] => 4,8 dimethylnonanoyl carnitine [cytosol]
   MetaNetX MNXR96433

45. Transport of beta alanine into the intestinal cells by beta transport system (BALABETAtc)
   Beta-Alanine [extracellular space] + Chloride [extracellular space] + 2 Sodium [extracellular space] => Beta-Alanine [cytosol] + Chloride [cytosol] + 2 Sodium [cytosol]
   MetaNetX MNXR96210

46. Beta Alanine transport in via proton symport (BALAt2r)
   Beta-Alanine [extracellular space] + H+ [extracellular space] => Beta-Alanine [cytosol] + H+ [cytosol]
   Rhea 29460, 29459; MetaNetX MNXR96212

47. Binding of betaglucans with glycocholate in the intestinal lumen, reducing serum cholsterol levels. (BGLUGCHe)
   Beta-glucans + Glycocholate => Beta glucan-glycocholate complex  (extracellular space)
   MetaNetX MNXR96244

48. Binding of betaglucans with taurocholate in the intestinal lumen, reducing serum cholsterol levels. (BGLUTCHLe)
   Beta-glucans + Taurocholic acid => Beta glucan-taurocholic acid complex  (extracellular space)
   MetaNetX MNXR96245

49. Binding of betaglucans with taurodeoxycholate in the intestinal lumen, reducing serum cholsterol levels. (BGLUTDECHOe)
   Beta-glucans + Taurodeoxycholate => Beta glucan-taurodeoxycholic acid complex  (extracellular space)
   MetaNetX MNXR96246

50. Release of biotin across the basolatral membrane (BTNTe)
   Biotin [cytosol] => Biotin [extracellular space]
   Rhea 28459, 28461; MetaNetX MNXR96333

51. Transport of L-Carnosine by the apical PEPT1 amino acid transporters across the brush border cells of the enterocytes of the intestine and renal cells (CARPEPT1tc)
   L-Carnosine [extracellular space] + H+ [extracellular space] => L-Carnosine [cytosol] + H+ [cytosol]
   MetaNetX MNXR96451

52. Transport of L-Carnosine by hPT3 or hPT4 peptide transporter. (CARhPTtc)
   L-Carnosine [lysosome] => L-Carnosine [cytosol]
   MetaNetX MNXR96453

53. Release of B12 by simple diffusion (CBLTDe)
   Adenosylcobalamin [cytosol] <=> Adenosylcobalamin [extracellular space]
   MetaNetX MNXR96480

54. CHOLESTTDe vesicular transport (CHOLESTTDe)
   Chsterol c [cytosol] <=> Chsterol c [extracellular space]
   Rhea 39747, 39749; MetaNetX MNXR96700

55. Transport of L-Cysteine into the intestinal cells by ATB0 transporter (CYSATB0tc)
   Chloride [extracellular space] + L-Cysteine [extracellular space] + 2 Sodium [extracellular space] => Chloride [cytosol] + L-Cysteine [cytosol] + 2 Sodium [cytosol]
   MetaNetX MNXR96991

56. Transport of L-Cysteine into the cell coupled with co-transport with Sodium and counter transport with proton by SNAT5 transporter. (CYSSNAT5tc)
   L-Cysteine [extracellular space] + H+ [cytosol] + Sodium [extracellular space] <=> L-Cysteine [cytosol] + H+ [extracellular space] + Sodium [cytosol]
   MetaNetX MNXR97010

57. Transport of Decanoate (n-C10:0) into the cell by diffusion (DCATDc)
   Decanoate (n-C10:0) [extracellular space] <=> Decanoate (n-C10:0) [cytosol]
   MetaNetX MNXR97181

58. Transport of Decanoate (n-C10:0) into the E.R. by diffusion (DCATDr)
   Decanoate (n-C10:0) [cytosol] <=> Decanoate (n-C10:0) [endoplasmic reticulum]
   MetaNetX MNXR97181

59. Fatty acid omega oxidation(MC10-->w-OHMC10)er (FAOXMC10OHMC10r)
   Decanoate (n-C10:0) + H+ + NADPH + O2 => H2O + NADP+ + W-hydroxydecanoicacid  (endoplasmic reticulum)
   MetaNetX MNXR99380

60. Transport of w-hydroxydecanoic acid by diffusion (OMHDEACIDTD)
   W-hydroxydecanoicacid [endoplasmic reticulum] <=> W-hydroxydecanoicacid [cytosol]
   MetaNetX MNXR102185

61. Fatty acid omega oxidation(w-OHMC10-->DC10)c (FAOXOHMC10DC10c)
   H2O + 2 NAD+ + W-hydroxydecanoicacid => 3 H+ + 2 NADH + Sebacicacid  (cytosol)
   MetaNetX MNXR99381

62. Activation of sebacic acidd (SEBACACT)
   ATP + CoA + Sebacicacid => AMP + Diphosphate + Sebacoyl Coenzyme A  (cytosol)
   MetaNetX MNXR104305

63. Production of sebacoylcarnitine (C10DCc)
   L-Carnitine + Sebacoyl Coenzyme A <=> Sebacoyl carnitine; decanedioyl carnitin + CoA  (cytosol)
   MetaNetX MNXR96375

64. Transport of sebacoyl carnitine into cytosol (C10DCCACT)
   Sebacoyl carnitine; decanedioyl carnitin [peroxisome/glyoxysome] <=> Sebacoyl carnitine; decanedioyl carnitin [cytosol]
   MetaNetX MNXR96374

65. Transport of sebacoyl carnitine into extra cellular space (C10DCe)
   Sebacoyl carnitine; decanedioyl carnitin [cytosol] => Sebacoyl carnitine; decanedioyl carnitin [extracellular space]
   MetaNetX MNXR96374

66. Transport of sebacic acid into cytosol (diffusion) (SEBACIDTD)
   Sebacicacid [peroxisome/glyoxysome] <=> Sebacicacid [cytosol]
   MetaNetX MNXR104306

67. Transport of docosapentenoylcoa into peroxisomes. (DCSPTN1COAtxc)
   ATP [cytosol] + Docosa-4,7,10,13,16-pentaenoyl coenzyme A [cytosol] + H2O [cytosol] => ADP [cytosol] + Docosa-4,7,10,13,16-pentaenoyl coenzyme A [peroxisome/glyoxysome] + H+ [cytosol] + Phosphate [cytosol]
   MetaNetX MNXR97195

68. Uptake of docosanoic acid by cells by diffusion (DOCOSACTDe)
   Behenate, Docosanoate [extracellular space] <=> Behenate, Docosanoate [cytosol]
   MetaNetX MNXR97682

69. Activation of docosanoic acid for transport (DOCOSACT)
   ATP + CoA + Behenate, Docosanoate => AMP + Docosanoyl Coenzyme A + Diphosphate  (cytosol)
   MetaNetX MNXR97681

70. Transport of behenoylcoa into peroxisomes (DOCOSCOAtxc)
   ATP [cytosol] + Docosanoyl Coenzyme A [cytosol] + H2O [cytosol] => ADP [cytosol] + Docosanoyl Coenzyme A [peroxisome/glyoxysome] + H+ [cytosol] + Phosphate [cytosol]
   MetaNetX MNXR97683

71. FACOAE181 (FACOAE181_cho)
   H2O + Octadecenoyl-CoA (n-C18:1CoA) => CoA + H+ + Octadecenoate (n-C18:1)  (mitochondria)
   MetaNetX MNXR99134

72. Fatty acid alpha oxidation(2-Hydroxyphytanoyl-CoA)(nadp)x (FAOXC15NADPx)
   H2O + NADP+ + 2-Hydroxyphytanoyl-CoA => Formyl-CoA(4-) + 2 H+ + NADPH + Pristanic acid  (peroxisome/glyoxysome)
   MetaNetX MNXR99292

73. Fatty acid activation(C15)x (FAOXC15ATPx)
   ATP + CoA + Pristanic acid => AMP + Diphosphate + Pristanoyl-CoA; 2,6,10,14-tetramethylpentadecanoyl-CoA  (peroxisome/glyoxysome)
   MetaNetX MNXR99180

74. Fatty acid alpha oxidation(2-Hydroxyphytanoyl-CoA)(nad)x (FAOXC15NADx)
   H2O + NAD+ + 2-Hydroxyphytanoyl-CoA => Formyl-CoA(4-) + 2 H+ + NADH + Pristanic acid  (peroxisome/glyoxysome)
   MetaNetX MNXR99293

75. Folate transport via proton simport (FOLt)
   Folate [extracellular space] + H+ [extracellular space] => Folate [cytosol] + H+ [cytosol]
   Genes: Slc46a1
   MetaNetX MNXR99612

76. Transport of D-Galactose from extracellular space to cytosol of mucosal cells in small intestine (GALSGLT1le)
   ATP [cytosol] + D-Galactose [extracellular space] + H2O [cytosol] + 2 Sodium [extracellular space] => ADP [cytosol] + D-Galactose [cytosol] + H+ [cytosol] + 2 Sodium [cytosol] + Phosphate [cytosol]
   MetaNetX MNXR100011

77. Transport of D-glucose from extracellular space to cytosol of mucosal cells in small intestine (GLCSGLT1le)
   ATP [cytosol] + D-Glucose [extracellular space] + H2O [cytosol] + 2 Sodium [extracellular space] => ADP [cytosol] + D-Glucose [cytosol] + H+ [cytosol] + 2 Sodium [cytosol] + Phosphate [cytosol]
   MetaNetX MNXR100225

78. Transport of L-Glutamine into the intestinal cells by ATB0 transporter (GLNATB0tc)
   Chloride [extracellular space] + L-Glutamine [extracellular space] + 2 Sodium [extracellular space] => Chloride [cytosol] + L-Glutamine [cytosol] + 2 Sodium [cytosol]
   MetaNetX MNXR100248

79. Transport of (S)-3-Hydroxydecanoyl-CoA from mitochondria into the cytosol (HDCACBP)
   (S)-3-Hydroxydecanoyl-CoA [mitochondria] <=> (S)-3-Hydroxydecanoyl-CoA [cytosol]
   MetaNetX MNXR100582

80. Production of 3-OHdecanoylcarnitinec (C10OHc)
   (S)-3-Hydroxydecanoyl-CoA + L-Carnitine <=> 3-hydroxydecanoylcarnitine + CoA  (cytosol)
   MetaNetX MNXR96376

81. Transport of 3-hydroxydecanoyl carnitine into extra cellular space (DECCRNe)
   3-hydroxydecanoylcarnitine [cytosol] => 3-hydroxydecanoylcarnitine [extracellular space]
   MetaNetX MNXR97224

82. Binding of guar gums with deoxyxholic acid in the intestinal lumen, reducing serum cholsterol levels. (GUMDCHAe)
   Deoxycholate + Gums => Guar gum-deoxyxholic acid complex  (extracellular space)
   MetaNetX MNXR100477

83. Binding of guar gums with glycocholate in the intestinal lumen, reducing serum cholsterol levels. (GUMGCHLe)
   Glycocholate + Gums => Guar gum-glycocholate complex  (extracellular space)
   MetaNetX MNXR100478

84. Transport of (S)-3-Hydroxydodecanoyl-CoA from mitochondria into the cytosol (HDDACBP)
   (S)-3-Hydroxydodecanoyl-CoA [mitochondria] <=> (S)-3-Hydroxydodecanoyl-CoA [cytosol]
   MetaNetX MNXR100585

85. Production of 3-OHdodecanoylcarnitinec (C12OHc)
   (S)-3-Hydroxydodecanoyl-CoA + L-Carnitine <=> 3-hydroxydodecanoylcarnitine + CoA  (cytosol)
   MetaNetX MNXR96379

86. Transport of 3-hydroxydodecanoyl carnitine into extra cellular space (DDCRNe)
   3-hydroxydodecanoylcarnitine [cytosol] => 3-hydroxydodecanoylcarnitine [extracellular space]
   MetaNetX MNXR97212

87. Binding of guar gums with taurocholate in the intestinal lumen, reducing serum cholsterol levels. (GUMTCHOLe)
   Gums + Taurocholic acid => Guar gum-taurocholic acid complex  (extracellular space)
   MetaNetX MNXR100479

88. Transport of 3-hydroxyhexadecanoylcoa from mitochondria into the cytosol (HDECAACBP)
   3-hydroxyhexadecanoylcoa [mitochondria] <=> 3-hydroxyhexadecanoylcoa [cytosol]
   MetaNetX MNXR100586